Curated chemical-gene interactions, Comparative Toxicogenomics Database
Organism: Rattus norvegicus

Effects on cell and tissue processes:
- [Selenium deficiency affects heterocycle metabolic process] which results in increased abundance of the compound, in Heart (PMID 38796086)

Compound: norharman (MeSH C010262)
